Ntng2 (MGI:MGI:2159341)
Organism: Mus musculus
Type: Gene Ontology causal activity model

Annotated activities:
- Ntng2 acts causally upstream of or within axonogenesis [direct assay: PMID 11804778]
- Ntng2 has protein binding; input Lrrc4 [physical interaction: PMID 16980967]
Other statements:
- Ntng2 (located in axon) [direct assay: PMID 16980967]
- Ntng2 (located in plasma membrane) [direct assay: PMID 11804778]